BioModels BIOMD0000000328: Bucher2011_Atorvastatin_Metabolism

Organism: Homo sapiens
Publication: PMID 21548957
Annotated as: GO:0036273, GO:0006707, DOID:114, DOID:1461

This is the model of atorvastatin metabolism in hepaitc cells described in the article:
A systems biology approach to dynamic modeling and inter-subject variability of statin pharmacokinetics in human hepatocytes
Joachim Bucher , Stephan Riedmaier , Anke Schnabel , Katrin Marcus , Gabriele Vacun , Thomas S Weiss , Wolfgang E Thasler , Andreas K Nussler , Ulrich M Zanger and Matthias Reuss. BMC Systems Biology 2011, 5:66. DOI:10.1186/1752-0509-5-66
Abstract:
Background:
The individual character of pharmacokinetics is of great importance in the risk assessment of new drug leads in pharmacological research. Amongst others, it is severely influenced by the properties and inter-individual variability of the enzymes and transporters of the drug detoxification system of the liver. Predicting individual drug biotransformation capacity requires quantitative and detailed models.
Results:
In this contribution we present the de novo deterministic modeling of atorvastatin biotransformation based on comprehensive published knowledge on involved metabolic and transport pathways as well as physicochemical properties. The model was evaluated in primary human hepatocytes and parameter identifiability analysis was performed under multiple experimental constraints. Dynamic simulations of atorvastatin biotransformation considering the inter-individual variability of the two major involved enzymes CYP3A4 and UGT1A3 based on quantitative protein expression data in a large human liver bank (n=150) highlighted the variability in the individual biotransformation profiles and therefore also points to the individuality of pharmacokinetics.
Conclusions:
A dynamic model for the biotransformation of atorvastatin has been developed using quantitative metabolite measurements in primary human hepatocytes. The model comprises kinetics for transport processes and metabolic enzymes as well as population liver expression data allowing us to assess the impact of inter-individual variability of concentrations of key proteins. Application of computational tools for parameter sensitivity analysis enabled us to considerably improve the validity of the model and to create a consistent framework for precise computer-aided simulations in toxicology.
The model is parameterized for patient 1 and reproduces the time courses in figure 2 of the article.

Compartments: compartment (size 1); medium (size 2) BTO:0000316; cell (size 0.0142) GO:0005623

Species
- AS_m [medium]: initial 8797.15; CHEBI:39548; PubChem 60823
- ASL_m [medium]: initial 30.56; PubChem 6483036
- ASoOH_m [medium]: initial 0; CHEBI:39548
- ASLpOH_m [medium]: initial 0; PubChem 6483036
- ASpOH_m [medium]: initial 0; CHEBI:39548
- ASLoOH_m [medium]: initial 0; PubChem 6483036
- AS_c [cell]: initial 0; CHEBI:39548
- ASL_c [cell]: initial 0; PubChem 6483036
- ASpOH_c [cell]: initial 0; CHEBI:39548
- ASoOH_c [cell]: initial 0; CHEBI:39548
- ASLpOH_c [cell]: initial 0; PubChem 6483036
- ASLoOH_c [cell]: initial 0; PubChem 6483036
- ASpOH_b [cell]: initial 0; CHEBI:39548
- ASoOH_b [cell]: initial 0; CHEBI:39548
- ASLpOH_b [cell]: initial 0; PubChem 6483036
- ASLoOH_b [cell]: initial 0; PubChem 6483036
- AS_b [cell]: initial 0; CHEBI:39548
- ASL_b [cell]: initial 0; PubChem 6483036

Reactions
1. Import_AS (transport): AS_m [medium] => AS_c [cell]
   rate = Import_AS_k * AS_m
2. Import_ASL (transport): ASL_m [medium] => ASL_c [cell]
   rate = Import_ASL_k * ASL_m
3. CYP3A4_ASpOH (biochemical reaction): AS_c [cell] => ASpOH_c [cell]
   modifier: ASL_c [cell] (lowers the rate)
   rate = CYP3A4_ASpOH_Vmax / CYP3A4_ASpOH_Km1 * AS_c / (1 + AS_c / CYP3A4_ASpOH_Km1 + AS_c / CYP3A4_ASoOH_Km1 + ASL_c / CYP3A4_ASLpOH_Km1 + ASL_c / CYP3A4_ASLoOH_Km1)
4. CYP3A4_ASoOH (biochemical reaction): AS_c [cell] => ASoOH_c [cell]
   modifier: ASL_c [cell] (lowers the rate)
   rate = CYP3A4_ASoOH_Vmax / CYP3A4_ASoOH_Km1 * AS_c / (1 + AS_c / CYP3A4_ASpOH_Km1 + AS_c / CYP3A4_ASoOH_Km1 + ASL_c / CYP3A4_ASLpOH_Km1 + ASL_c / CYP3A4_ASLoOH_Km1)
5. CYP3A4_ASLpOH (biochemical reaction): ASL_c [cell] => ASLpOH_c [cell]
   modifier: AS_c [cell] (lowers the rate)
   rate = CYP3A4_ASLpOH_Vmax / CYP3A4_ASLpOH_Km1 * ASL_c / (1 + AS_c / CYP3A4_ASpOH_Km1 + AS_c / CYP3A4_ASoOH_Km1 + ASL_c / CYP3A4_ASLpOH_Km1 + ASL_c / CYP3A4_ASLoOH_Km1)
6. CYP3A4_ASLoOH (biochemical reaction): ASL_c [cell] => ASLoOH_c [cell]
   modifier: AS_c [cell] (lowers the rate)
   rate = CYP3A4_ASLoOH_Vmax / CYP3A4_ASLoOH_Km1 * ASL_c / (1 + AS_c / CYP3A4_ASpOH_Km1 + AS_c / CYP3A4_ASoOH_Km1 + ASL_c / CYP3A4_ASLpOH_Km1 + ASL_c / CYP3A4_ASLoOH_Km1)
7. Export_ASoOH (transport): ASoOH_c [cell] => ASoOH_m [medium]
   rate = Export_ASoOH_k * ASoOH_c
8. UGT1A3_AS (biochemical reaction): AS_c [cell] => ASL_c [cell]
   rate = UGT1A3_AS_Vmax * AS_c / (UGT1A3_AS_Km1 + AS_c + AS_c * AS_c / UGT1A3_AS_KI1)
9. R_ASASL_c (biochemical reaction): ASL_c [cell] => AS_c [cell]
   rate = (k_CR_ASL_c + k_PON_ASL_c) * ASL_c
10. CR_oOH (biochemical reaction): ASLoOH_c [cell] => ASoOH_c [cell]
   rate = (k_CR_ASL_c + k_PON_OH_c) * ASLoOH_c
11. CR_pOH (biochemical reaction): ASLpOH_c [cell] => ASpOH_c [cell]
   rate = (k_CR_ASL_c + k_PON_OH_c) * ASLpOH_c
12. Export_AS (transport): AS_c [cell] => AS_m [medium]
   rate = Export_AS_k * AS_c
13. Export_ASL (transport): ASL_c [cell] => ASL_m [medium]
   rate = Export_ASL_k * ASL_c
14. Import_ASLpOH (transport): ASLpOH_m [medium] => ASLpOH_c [cell]
   rate = Import_ASLpOH_k * ASLpOH_m
15. Import_ASLoOH (transport): ASLoOH_m [medium] => ASLoOH_c [cell]
   rate = Import_ASLoOH_k * ASLoOH_m
16. ASpOH_Prot (biochemical reaction): ASpOH_c [cell] => ASpOH_b [cell]
   rate = Prot_k1 * ((1 - fu_AS) / fu_AS * ASpOH_c - ASpOH_b)
17. ASoOH_Prot (biochemical reaction): ASoOH_c [cell] => ASoOH_b [cell]
   rate = Prot_k1 * ((1 - fu_AS) / fu_AS * ASoOH_c - ASoOH_b)
18. ASLpOH_Prot (biochemical reaction): ASLpOH_c [cell] => ASLpOH_b [cell]
   rate = Prot_k1 * ((1 - fu_ASL) / fu_ASL * ASLpOH_c - ASLpOH_b)
19. ASLoOH_Prot (biochemical reaction): ASLoOH_c [cell] => ASLoOH_b [cell]
   rate = Prot_k1 * ((1 - fu_ASL) / fu_ASL * ASLoOH_c - ASLoOH_b)
20. AS_Prot (biochemical reaction): AS_c [cell] => AS_b [cell]
   rate = Prot_k1 * ((1 - fu_AS) / fu_AS * AS_c - AS_b)
21. ASL_Prot (biochemical reaction): ASL_c [cell] => ASL_b [cell]
   rate = Prot_k1 * ((1 - fu_ASL) / fu_ASL * ASL_c - ASL_b)
22. Import_ASpOH (transport): ASpOH_m [medium] => ASpOH_c [cell]
   rate = Import_ASpOH_k * ASpOH_m
23. R_ASASL_m (biochemical reaction): ASL_m [medium] => AS_m [medium]
   rate = k_CR_ASL_m * ASL_m
24. R_pOH_m (biochemical reaction): ASLpOH_m [medium] => ASpOH_m [medium]
   rate = k_CR_ASL_m * ASLpOH_m
25. R_oOH_m (biochemical reaction): ASLoOH_m [medium] => ASoOH_m [medium]
   rate = k_CR_ASL_m * ASLoOH_m
26. Export_ASLpOH (transport): ASLpOH_c [cell] => ASLpOH_m [medium]
   rate = Export_ASLpOH_k * ASLpOH_c
27. Export_ASLoOH (transport): ASLoOH_c [cell] => ASLoOH_m [medium]
   rate = Export_ASLoOH_k * ASLoOH_c
28. Export_ASpOH (transport): ASpOH_c [cell] => ASpOH_m [medium]
   rate = Export_ASpOH_k * ASpOH_c
29. Import_ASoOH (transport): ASoOH_m [medium] => ASoOH_c [cell]
   rate = Import_ASoOH_k * ASoOH_m

Parameters
CYP3A4_ASLpOH_Km1 = 1400 pmole per ml; CYP3A4_ASLoOH_Km1 = 3900 pmole per ml; CYP3A4_ASpOH_Km1 = 25600 pmole per ml; CYP3A4_ASoOH_Km1 = 29700 pmole per ml; Import_ASLpOH_k = 0.033729 ml per minute; Import_ASLoOH_k = 0.026122 ml per minute; Import_ASL_k = 0.2754 ml per minute; fu_ASL = 0.22; fu_AS = 0.22; Import_ASpOH_k = 0.0039614 ml per minute; Export_ASLpOH_k = 0.0011319 ml per minute; Export_ASLoOH_k = 0.0026674 ml per minute
k_CR_ASL_c = 3.55e-05 ml per minute; k_CR_ASL_m = 0.005 ml per minute; k_PON_OH_c = 0.0039829 ml per minute; Export_ASoOH_k = 0.0015983 ml per minute; Prot_k1 = 8.52 ml per minute; CYP3A4_ASoOH_Vmax = 47.4985 pmole per minute; CYP3A4_ASLpOH_Vmax = 17.4446 pmole per minute; CYP3A4_ASLoOH_Vmax = 39.1342 pmole per minute; UGT1A3_AS_Vmax = 13.5862 pmole per minute; UGT1A3_AS_Km1 = 12000 pmole per ml; UGT1A3_AS_KI1 = 75000 pmole per ml; k_PON_ASL_c = 0.0043734 ml per minute
Export_AS_k = 0.002166 ml per minute; Export_ASL_k = 0.021822 ml per minute; Import_AS_k = 0.020335 ml per minute; Import_ASoOH_k = 0.00038875 ml per minute; Export_ASpOH_k = 0.00079526 ml per minute; CYP3A4_ASpOH_Vmax = 15.7336 pmole per minute